Regulated entity: Neurodegeneration
Type: phenotype
Organism: Homo sapiens
Identifier: SIGNOR-PH139

Curated causal relations that act on it:
CEBPB (CCAAT/enhancer-binding protein beta) up-regulates the activity of Neurodegeneration (phenotype) (indirect).
  Evidence (PMID 32795415; Mus musculus, microglia): In the absence of COP1, c/EBPβ accumulates rapidly and drives a potent pro-inflammatory and neurodegeneration-related gene program, evidenced by increased neurotoxicity in microglia-neuronal co-cultures.